Lipid Peroxides
Danio rerio, Comparative Toxicogenomics Database, MeSH D008054

Effects on cell and tissue processes:
- [[Cadmium results in increased detection of oxidative stress] which results in increased lipid oxidation] which results in increased abundance of Lipid Peroxides, in Liver (PMID 27323295)
- [Cadmium results in increased lipid oxidation] which results in increased abundance of Lipid Peroxides, in Spleen (PMID 28458151)
- Cholecalciferol inhibits the reaction [[RSL3 compound results in increased lipid oxidation] which results in increased abundance of Lipid Peroxides], in Liver (PMID 38081571)
- ferrostatin-1 inhibits the reaction [[RSL3 compound results in increased lipid oxidation] which results in increased abundance of Lipid Peroxides], in Liver (PMID 38081571)
- [RSL3 compound results in increased lipid oxidation] which results in increased abundance of Lipid Peroxides, in Liver (PMID 38081571)
